Automatic matches of the figure's words to Homo sapiens gene names (unchecked): GSK3B, CTNNB1, SHH

Caption: Mechanism of gastric cancer induced by HP. The virulence of HP was expressed through various pathogenic markers, such as CagA, VacA. VacA and CagA could regulate each other. CagA induced c-Met phosphorylation, triggered PI3K/Akt signaling, and caused β-catenin accumulation. VacA induced EGFR phosphorylation and activated PI3K/Akt pathway. In HP infection, the intracellular pathway initiated by EGFR and c-Met converges to PI3K//AKT-GSK3β−−β catenin. Due to promoter methylation, the Wnt/β-catenin repressor TFF1 and RUNX3 were often down-regulated, and RUNX3 was also associated with CagA. TFF1 inhibited Akt and GSK3β phosphorylation through PP2A, and then reduced β-catenin nuclear translocation and TCF transcription activity. HP infection recruited macrophages via MCP-1or Shh. These macrophages produced pro-inflammatory cytokines, such as TNF-α,which could activate Wnt/βcatenin via Akt-GSK3β signaling in GC. This fig was made by Figdraw. CagA, cytotoxin-associated gene A; VacA, vacuolating cytotoxin A; TFF1, Trefoil factor 1; PP2A, protein phosphatase 2A; PI3K, phosphatidylinositol 3-kinase; MCP-1, monocyte chemoattractant protein-1; Shh, Sonic Hedgehog.
Paper: Relationships among microbiota, gastric cancer, and immunotherapy. Yuzhen Li, et al. Front Microbiol. 2022;13:987763. PMC9511979, F1
Pathway figure: Relationships among microbiota, gastric cancer, and immunotherapy
